Pathway figure: Interactions between EV-A71 and the type I IFN- signaling pathway
Paper: Interplays between Enterovirus A71 and the innate immune system. Kuan-Ru Chen, et al. J Biomed Sci. 2019;26:95. PMC6886175, F3
Text mining of the figure suggests these Homo sapiens genes: IFNA1, IRF9, SOAT1, STAT1, STAT2, STAT3, STAT4, STAT6, STAT5A, STAT5B, ZC3HAV1

Caption: Interactions between EV-A71 and the type I IFN- signaling pathway. Upon cytokine engagement, type I IFN receptor (IFNAR) triggers the JAK-STAT pathway, leading to the activation of hundreds of IFN-stimulated genes (ISGs) to mount antiviral immunity. EV-A71 2A is shown to target IFNAR and IRF9 to curtail IFNR signaling to ISG induction. EV-A71 3C is shown to target one of ISGs called ZAP, which functions to inhibit viral replication.
